Pathway figure: Schematic diagram illustrates the preparation of IFNG treated RAW 264
Paper: A triple-targeting “nano-brake” remodeling the impaired immune microenvironment in skin lesions for psoriasis treatment. Ruijie Chen, et al. Mater Today Bio. 2025 Jun;32(NA). PMC12148668, S1
Automatic matches of the figure's words to Homo sapiens gene names (unchecked): NHS, TSPO, CHRM3, TNF, IL6, CD274, PDCD1, RPL17, IL1B, NFKB1, NFKBIA, RELA, SYT1, GORASP1, WNK1, GC

Caption: The schematic diagram illustrates the preparation of IFN-γ treated RAW 264.7 cell membrane-coated nano-brake (IMφm@GBn) and elucidates their immunomodulatory actions for treating psoriasis. (A) The preparation of IMφm@GBn. (B) The mode of action by which IMφm@GBn addressed psoriasis. Part I: In the context of immune dysregulation characteristic of psoriasis, T cells experience abnormal activation and differentiation towards Th17 cells, resulting in an imbalanced Th17/Treg cell ratio. The dysregulated immune response would be regulated by the administered IMφm@GBn through the PD-1/PD-L1 signaling pathway. Part II: IMφm@GBn could scavenge the overloaded ROS in the inflammatory milieu and suppress the activation of the NF-κB pathway, thereby mitigating the local inflammation. Part III: IMφm@GBn could adsorb and neutralize proinflammatory cytokines, alleviating the continued inflammatory stimulus. Herein, IMφm@GBn acted as a nano-brake by presenting triple actions to shut down the excessively aberrant immune response and remodel the impaired immune microenvironment in skin lesions for psoriasis treatment
